EC 4.2.1.119: enoyl-CoA hydratase 2 (BRENDA) (part 2 of 3)

Protein in Arabidopsis thaliana: ECH2 (Q8VYI3) [Goepfert 2006]; ECH2 (Q8VYI3) (mutant fugu5-1) [Katano 2016]
Natural substrates and products in Arabidopsis thaliana: (3R)-3-hydroxyacyl-CoA -> (2E)-2-enoyl-CoA + H2O (AtECH2 participates in vivo in the conversion of the intermediate (3R)-hydroxyacyl-CoA, generated by the metabolism of fatty acids with a cis (Z)-unsaturated bond on an even-numbered carbon, to the (2E)-enoyl-CoA for further degradation through the core beta-oxidation cycle. AtECH2 is a monofunctional enzyme in Arabidopsis thaliana that is devoid of 3-hydroxyacyl-CoA dehydrogenase activity) [Goepfert 2006]; (2E)-2-enoyl-CoA + H2O <=> (3R)-3-hydroxyacyl-CoA [Katano 2016]
Substrates and products in Arabidopsis thaliana: (2E)-decenoyl-CoA + H2O <=> (3R)-3-hydroxydecanoyl-CoA [Goepfert 2006]; (2E)-hexadecenoyl-CoA + H2O -> (3R)-3-hydroxyhexadecanoyl-CoA [Goepfert 2006]; (2E)-hexenoyl-CoA + H2O -> (3R)-3-hydroxyhexanoyl-CoA [Goepfert 2006]
Specific activity in Arabidopsis thaliana: 1.2 µmol/min/mg (0.03 mM (2E)-hexadecenoyl-CoA as a substrate) [Goepfert 2006]; 3.5 µmol/min/mg (0.03 m (2E)-hexenoyl-CoA as a substrate) [Goepfert 2006]; 12.4 µmol/min/mg (0.1 mM, 3-hydroxydecanoyl-CoA as a substrate) [Goepfert 2006]; 30 µmol/min/mg (0.05 mM (2E)-decenoyl-CoA as a substrate) [Goepfert 2006]
Function in Arabidopsis thaliana: malfunction (defects in either HC-PPase or ECH2 compromise cell proliferation due to defects in mobilizing seed storage lipids, phenotype, overview. Enoyl-CoA hydratase 2 (ECH2) gene mutation causes the A#3-1sm phenotypes, overview. Mutant A#3-1 has a cell size that is severely reduced, but the cell number remains similar to that of original fugu5-1. The cell number decreases in A#3-1 single mutant (A#3-1sm), similar to that of fugu5-1, but cell size is almost equal to that of the wild-type. A#3-1 mutation does not affect CCE in other compensation exhibiting mutant backgrounds, such as an3-4 and fugu2-1/fas1-6) [Katano 2016]; physiological function (role of the monofunctional peroxisomal enoyl-CoA hydratase 2 in compensated cell enlargement (CCE). Enzyme ECH2 alone likely promotes CCE during the post-mitotic cell expansion stage of cotyledon development, probably by converting indolebutyric acid to indole acetic acid) [Katano 2016]
Localisation in Arabidopsis thaliana: peroxisome [Goepfert 2006, Katano 2016]
Source tissue in Arabidopsis thaliana: flower bud [Goepfert 2006]; leaf (AtECH2 gene expression is strongest in tissues with high beta-oxidation activity, such as germinating seedlings and senescing leaves) [Goepfert 2006]; root [Goepfert 2006]; seedling (AtECH2 gene expression is strongest in tissues with high beta-oxidation activity, such as germinating seedlings and senescing leaves) [Goepfert 2006]; stem [Goepfert 2006]; cotyledon [Katano 2016]; leaf [Katano 2016]
Variants in Arabidopsis thaliana: mutagenesis of fugu5-1 seeds with heavy-ion irradiation and screening of mutations that restrain compensated cell enlargement (CCE) to gain insight into the genetic pathway(s) involved in CCE. Mutant A#3-1 has a cell size that is severely reduced, but the cell number remains similar to that of original fugu5-1. The cell number decreases in A#3-1 single mutant (A#3-1sm), similar to that of fugu5-1, but cell size is almost equal to that of the wild-type. A#3-1 mutation does not affect CCE in other compensation exhibiting mutant backgrounds, such as an3-4 and fugu2-1/fas1-6. Subsequent map-based cloning combined with genome sequencing and HRM curve analysis identified enoyl-CoA hydratase 2 (ECH2) as the causal gene of A#3-1. The above phenotypes are consistently observed in the ech2-1 allele and supplying sucrose restores the morphological and cellular phenotypes in fugu5-1, ech2-1, A#3-1sm, fugu5-1 ech2-1, and A#3-1; fugu5-1. The ech2-1 mutant allele is indistinguishable from A#3-1sm and suppresses CCEin fugu5. Analysis of ech2-1 mutant. Enoyl-CoA hydratase 2 gene mutation causes the A#3-1sm phenotypes, overview [Katano 2016]
Subunits in Arabidopsis thaliana: x * 34000, calculated from sequence [Goepfert 2006]
Molecular weight in Arabidopsis thaliana: 34000 Da (x * 34000, calculated from sequence) [Goepfert 2006]
pI in Arabidopsis thaliana: 7.6 (calculated from sequence) [Goepfert 2006]
Cloning in Arabidopsis thaliana: AtECH2 contains a peroxisome targeting signal at the C-terminal end, is addressed to the peroxisome in Saccharomyces cerevisiae, and a fusion protein between AtECH2 and a fluorescent protein is targeted to peroxisomes in onion cells. To assess the peroxisomal addressing of AtECH2, a fusion protein between an EYFP at the N terminus and AtECH2 at the C terminus is constructed and expressed under the control of a double cauliflower mosaic virus (CaMV) 35 S viral promoter to allow transient expression of the fusion protein in onion cells following biolistic bombardment. The fluorescence is examined by confocal microscopy after 12 h [Goepfert 2006]; gene ECH2, DNA and amino acid sequence determination and analysis, map-based cloning [Katano 2016]
Names used in Arabidopsis thaliana: AtECH2 (gene name. Alignment of AtECH2 with homologous proteins is shown) [Goepfert 2006]; AtECH2 (monofunctional enzyme in Arabidopsis thaliana) [Goepfert 2006]; enoyl-CoA hydratase 2 [Goepfert 2006]; enoyl-CoA hydratase 2 (monofunctional enzyme in Arabidopsis thaliana) [Goepfert 2006]; At1g76150 [Katano 2016]; ECH2 [Katano 2016]; peroxisomal enoyl-CoA hydratase 2 [Katano 2016]

Protein in Pseudomonas aeruginosa: PA4015 (Q9HX12) (gene phaJ4) [Kawashima 2012]; studied in [Abdel-Mawgoud 2013]; phaJ1 (Q9LBK2) [Tsuge 2015]
Natural substrates and products in Pseudomonas aeruginosa: (3R)-3-hydroxyacyl-CoA -> (2E)-2-enoyl-CoA + H2O [Kawashima 2012, Abdel-Mawgoud 2013]; (3R)-3-hydroxydecanoyl-CoA -> (2E)-2-decenoyl-CoA + H2O [Abdel-Mawgoud 2013]; (2E)-2-enoyl-CoA + H2O <=> (3R)-3-hydroxyacyl-CoA [Tsuge 2015]
Substrates and products in Pseudomonas aeruginosa: the enzyme is specific for enoyl-CoAs of medium chain length [Kawashima 2012]; development of a chiral HPLC method coupled with tandem mass spectrometry for the sensitive, direct, stereospecific and quantitative analysis of ECH-1/-2 reaction products, or R-/S-3-hydroxyalkanoates in general. The method is based on the reaction of the 3-hydroxyl group on the chiral carbon with 3,5-dimethylphenyl isocyanate, creating aurethane derivative which is then chirally resolved on a chiral HPLC column having 3,5-dimethylphenylcarbamate-derivatized cellulose as the chiral stationary phase. The resolved urethane derivatives are detected using tandem MS in the multiple reactions monitoring negative electrospray ionization mode by monitoring the free hydroxy fatty acid fragment ion liberated from its parent urethane derivative. The method resolves the R-/S-enantiomers of 3-hydroxy fatty acid homologues ranging from C6 to C16, overview [Abdel-Mawgoud 2013]; (2E)-crotonyl-CoA + H2O <=> (3R)-3-hydroxybutanoyl-CoA [Tsuge 2015]; (2E)-oct-2-enoyl-CoA + H2O <=> (R)-3-hydroxyoctanoyl-CoA [Tsuge 2015]; chain-length specificity of PhaJ1 is determined mainly by the bulkiness of the amino acid residue at position 72, but other factors, such as structural fluctuations, also affect specificity [Tsuge 2015]
KM in Pseudomonas aeruginosa: kinetic parameters of recombinant PhaJ4aRe to PhaJ4cRe or hydration toward trans-2-enoyl-CoAs of C4 to C8 and comparison to those of PhaJ4Pa and PhaJAc, overview [Kawashima 2012]
Function in Pseudomonas aeruginosa: evolution (phylogenetic tree of MaoC-like domains in PhaJ homologues encoded in Ralstonia eutropha H16 genome and domains in the known PhaJ proteins from Aeromonas caviae and Pseudomonas aeruginosa) [Kawashima 2012]; contribution of the distal pocket residue to the acyl-chain-length specificity of (R)-specific enoyl-coenzyme A hydratases from Pseudomonas spp., enzyme structure homology modeling, structure comparisons of the enzymes from Pseudomonas putida and Pseudomonas aeruginosa, PhaJ1Pp and PhaJ1Pa, overview. Active site and acyl-chain-binding pocket structure [Tsuge 2015]; physiological function ((R)-specific enoyl-coenzyme A (enoyl-CoA) hydratases (PhaJs) are capable of supplying monomers from fatty acid beta-oxidation to polyhydroxyalkanoate (PHA) biosynthesis. PhaJ1Pp from Pseudomonas putida shows a broader substrate specificity) [Tsuge 2015]; physiological function (comparison of the enzymes from Pseudomonas putida with residue Val72 resulting in increased preference for enoyl-coenzyme A substrates with shorter chain lengths and Pseudomonas aeruginosa with residue Ile72 resulting in an increased preference for enoyl-CoAs with longer chain lengths) [Tsuge 2015]
Variants in Pseudomonas aeruginosa: I72V (site-directed mutagenesis, the mutant has an increased preference for enoyl-CoAs with longer chain lengths compared to wild-type broadening the substrate specificity range, PHA accumulation in recombinant Escherichia coli LS5218 harboring parental or Val72/Ile72 mutant genes of phaJ1, overview) [Tsuge 2015]; construction of three chimeric PhaJ1 enzymes, composed from Pseudomonas aeruginosa and Pseudomonas putida isoforms. All chimera show significant hydratase activity, and their substrate preferences is within the range exhibited by the parental PhaJ1 enzymes [Tsuge 2015]; construction of three chimeric PhaJ1 enzymes, composed from the enzymes from Pseudomonas putida and Pseudomonas aeruginosa, PhaJ1Pp and PhaJ1Pa. All mutants show significant hydratase activity, and their substrate preferences are within the range exhibited by the parental PhaJ1 enzymes [Tsuge 2015]
pH optimum in Pseudomonas aeruginosa: 7.5 (assay at) [Kawashima 2012]; 8 (assay at) [Abdel-Mawgoud 2013, Tsuge 2015]
Temperature optimum in Pseudomonas aeruginosa: 30 °C (assay at) [Kawashima 2012, Abdel-Mawgoud 2013, Tsuge 2015]
Crystal structure in Pseudomonas aeruginosa: homology modeling of strcuture. In the acyl-chain binding pocket, the amino acid at position 72 is the only difference between the two structures of Pseudomonas aeruginosa and Pseudomonas putida isoforms [Tsuge 2015]; purified recombinant enzyme PhaJ1Pa, sitting drop vapor diffusion, mixing of 10 mg/ml protein in 20 mM Tris-HCl, pH 7.5, with mother liquor containing 15 to 20% w/v PEG 3350, 20% v/v glycerol, and 0.1 M bis-Tris, pH 6.0-6.5, X-ray diffraction structure determination and analysis at 1.7 A resolution [Tsuge 2015]
Cloning in Pseudomonas aeruginosa: gene phaJ1, sequence comparison, recombinant expression of wild-type and mutant enzymes in Escherichia coli strains DH5alpha or JM109, and LS5218, overexpression of the enzyme in Escherichia coli strain BL21(DE3) [Tsuge 2015]
Purification in Pseudomonas aeruginosa: recombinant wild-type and mutant enzymes from Escherichia coli strain Bl21(DE3) [Tsuge 2015]
Names used in Pseudomonas aeruginosa: PhaJ4 [Kawashima 2012]; R-specific enoyl coenzyme A hydratase [Kawashima 2012]; R-specific enoyl-CoA hydratase [Kawashima 2012]; ECH-2 [Abdel-Mawgoud 2013]; (R)-specific enoyl-coenzyme A hydratase [Tsuge 2015]; PhaJ1 [Tsuge 2015]; PhaJ1Pa [Tsuge 2015]

Protein in Drosophila melanogaster: gene CG3415 [Haataja 2011]
Natural substrates and products in Drosophila melanogaster: (2E)-enoyl-CoA + H2O -> (3R)-hydroxyacyl-CoA [Haataja 2011]; the bifunctional peroxisomal multifunctional enzyme type 2 exhibits dehydrogenase and hydratase activity from separate entities [Haataja 2011]
Substrates and products in Drosophila melanogaster: (2E)-butenoyl-CoA + H2O -> (3R)-hydroxybutanoyl-CoA [Haataja 2011]; (2E)-decenoyl-CoA + H2O -> (3R)-3-hydroxydecanoyl-CoA [Haataja 2011]; (2E)-hexenoyl-CoA + H2O -> (3R)-3-hydroxyhexanoyl-CoA [Haataja 2011]; MFE-2 structure-function studies, overview [Haataja 2011]
KM in Drosophila melanogaster: kinetics using the DmDH and DmH2 domains of DmMFE-2 as separate monofunctional enzymes at a 1:1 ratio, overview [Haataja 2011]; 0.00114 mM for (2E)-decenoyl-CoA (pH 7.5, 22°C, recombinant full-length enzyme) [Haataja 2011]; 0.0667 mM for (2E)-hexenoyl-CoA (pH 7.5, 22°C, recombinant full-length enzyme) [Haataja 2011]; 0.0853 mM for (2E)-butenoyl-CoA (pH 7.5, 22°C, recombinant full-length enzyme) [Haataja 2011]
kcat in Drosophila melanogaster: 0.38 s-1 for (2E)-butenoyl-CoA (pH 7.5, 22°C, recombinant full-length enzyme) [Haataja 2011]; 210 s-1 for (2E)-hexenoyl-CoA (pH 7.5, 22°C, recombinant full-length enzyme) [Haataja 2011]; 1100 s-1 for (2E)-decenoyl-CoA (pH 7.5, 22°C, recombinant full-length enzyme) [Haataja 2011]
kcat/KM in Drosophila melanogaster: 0.00000446 mM-1 s-1 for (2E)-butenoyl-CoA (pH 7.5, 22°C, recombinant full-length enzyme) [Haataja 2011]; 0.0032 mM-1 s-1 for (2E)-hexenoyl-CoA (pH 7.5, 22°C, recombinant full-length enzyme) [Haataja 2011]; 0.97 mM-1 s-1 for (2E)-decenoyl-CoA (pH 7.5, 22°C, recombinant full-length enzyme) [Haataja 2011]
Localisation in Drosophila melanogaster: peroxisome [Haataja 2011]
Subunits in Drosophila melanogaster: dimer (2 * 64100, MFE-2, SDS-PAGE) [Haataja 2011]; necessity of dimerization, domain organization, MFE-2 structure-function studies, overview [Haataja 2011]
Molecular weight in Drosophila melanogaster: 64100 Da (2 * 64100, MFE-2, SDS-PAGE) [Haataja 2011]
pH optimum in Drosophila melanogaster: 7.5 (assay at) [Haataja 2011]
Temperature optimum in Drosophila melanogaster: 22 °C (assay at room temperature) [Haataja 2011]
Crystal structure in Drosophila melanogaster: purified recombinant detagged MFE-2, 5 mg/ml protein in 0.1 Msodium phosphate, pH 7.2, and 0.2 M NaF, sitting and hanging drop vapour diffusion methods are used at 21°C, mixing of equal volumes of protein and reservoir solutions, the latter contains 100 mM Tris-HCl, pH 8.0, 1.0 M NaCl, 20% w/v PEG 5000 MME and 5 mM NAD+, X-ray diffraction structure determination and analysis at 2.15 A resolution [Haataja 2011]
Cloning in Drosophila melanogaster: gene CG3415, Drosophila melanogaster MFE-2 complements a Saccharomyces cerevisiae MFE-2 deletion strain, functional expression of His-tagged MFE-2 in Escherichia coli strain BL21(DE3) pLysS [Haataja 2011]
Purification in Drosophila melanogaster: recombinant His-tagged MFE-2 from Escherichia coli strain BL21(DE3) pLysS by nickel affinity chromatography, removal of the His tag [Haataja 2011]
Names used in Drosophila melanogaster: 2E-enoyl-CoA hydratase 2 [Haataja 2011]; MFE-2 [Haataja 2011]

Protein in Candida tropicalis: studied in [Koski 2003, Qin 1999]; P22414 (2-enoyl-CoA hydratase 2 is a part of multifunctional enzyme type 2) [Koski 2004]
Natural substrates and products in Candida tropicalis: in yeast, the second and the third reaction of the fatty-acid beta-oxidation spiral are catalysed by peroxisomal multifunctional enzyme type 2 (Mfe2p/Fox2p). This protein has two (3R)-hydroxyacyl-CoA dehydrogenase domains and a C-terminal 2-enoyl-CoA hydratase 2 domain [Koski 2003]; (2E)-2-enoyl-CoA + H2O -> (3R)-3-hydroxyacyl-CoA (2-enoyl-CoA hydratase 2 is a part of multifunctional enzyme type 2, hydrates trans-2-enoyl-CoA to 3-hydroxyacyl-CoA as a key enzyme in the (3R)-hydroxy-dependent route of peroxisomal beta-oxidation of fatty acids) [Koski 2004]; domains A and B have different enzymatic properties and both domains play a functional role in the beta-oxidation of fatty acids in yeast peroxisomes [Qin 1999]
Substrates and products in Candida tropicalis: (2E)-2-decenoyl-CoA + H2O -> (3R)-3-hydroxydecanoyl-CoA (activity measurements are based on the formation of the magnesium complex of 3-ketoacyl-CoA from (2E)-2-decenoyl-CoA) [Koski 2003]; MFE-2 is a multifunctional enzyme with 2-enoyl-CoA hydratase 2 activity and 2/(3R)-hydroxyacyl-CoA dehydrogenase (EC 1.1.1.36) activity [Koski 2003]; trans-2-decenoyl-CoA -> (3R)-hydroxydecanoyl-CoA + H2O [Qin 1999]; trans-2-hexadecenoyl-CoA -> (3R)-hydroxyhexadecanoyl-CoA + H2O [Qin 1999]
kcat in Candida tropicalis: 388 s-1 for (2E)-2-decenoyl-CoA (recombinant enzyme CtMfe2p(dha+bdelta)) [Koski 2003]
Localisation in Candida tropicalis: peroxisome [Qin 1999]
Variants in Candida tropicalis: CtMfe2p(dha+bdelta) labelled with selenomethionine (SeMet), the plasmid pET3a::CtMfe2p(dha+bdelta) is transformed to the methionine-auxotrophic Escherichia coli strain B834(DE3). The incorporation of SeMet into the structure does not affect the hydratase 2 activity [Koski 2003]
Subunits in Candida tropicalis: x * 63000, both recombinant CtMfe2p(dha+bdelta) and its SeMet analogue, SDS-PAGE [Koski 2003]
Molecular weight in Candida tropicalis: 63000 Da (both recombinant CtMfe2p(dha+bdelta) and its SeMet analogue, SDS-PAGE) [Koski 2003]
Temperature range in Candida tropicalis: 22 °C (assay at) [Qin 1999]
Crystal structure in Candida tropicalis: hanging-drop vapour-diffusion method. Crystals of native and SeMet CtMfe2p(dha+bdelta) [Koski 2003]; structure determination. The eukaryotic hydratase 2 has a complete hot dog fold only in its C-domain, whereas the N-domain lacks a long central alpha-helix, thus creating space for bulkier substrates in the binding pocket. The hydrogen bonding network of the active site of 2-enoyl-CoA hydratase 2 resembles the active site geometry of mitochondrial (S)-specific 2-enoyl-CoA hydratase 1, although in a mirror image fashion [Koski 2004]
Cloning in Candida tropicalis: expressed in Escherichia coli BL21(DE3) [Koski 2003]
Names used in Candida tropicalis: 2-enoyl-CoA hydratase 2 [Koski 2003]; MFE-2 (multifunctional enzyme) [Koski 2003]; MFE-2 (multifunctional enzyme with 2-enoyl-CoA hydratase 2 activity and 2/(3R)-hydroxyacyl-CoA dehydrogenase (EC 1.1.1.36) activity) [Koski 2003]; Mfe2p [CtMfe2p(dha+bdelta)] (2-enoyl-CoA hydratase 2 domain of Candida tropicalis) [Koski 2003]; 2-enoyl-CoA hydratase 2 (is a part of multifunctional enzyme type 2) [Koski 2004]; (3R)-hydroxyacyl-CoA dehydrogenase/2-enoyl-CoA hydratase 2 [Qin 1999]; 2-enoyl-CoA hydratase 2 (domain of multifunctional enzyme type 2 (MFE-2), (3R)-hydroxyacyl-CoA dehydrogenase/2-enoyl-CoA hydratase 2) [Qin 1999]; MFE-2 ((3R)-hydroxyacyl-CoA dehydrogenase/2-enoyl-CoA hydratase 2) [Qin 1999]; multifunctional enzyme type 2 ((3R)-hydroxyacyl-CoA dehydrogenase/2-enoyl-CoA hydratase 2) [Qin 1999]

Protein in Cupriavidus necator: presence of 16 orthologues of R-specific enoyl-CoA hydratase, among which three proteins shares high homologies with the enzyme specific to enoyl-CoAs of medium chain length encoded by phaJ4 from Pseudomonas aeruginosa [Kawashima 2012]
Natural substrates and products in Cupriavidus necator: (3R)-3-hydroxyacyl-CoA -> (2E)-2-enoyl-CoA + H2O [Kawashima 2012]
Substrates and products in Cupriavidus necator: (3R)-3-hydroxyacyl-CoA -> (2E)-2-enoyl-CoA + H2O (recombinant forms of the three proteins, PhaJ4aRe to PhaJ4cRe, show enoyl-CoA hydratase activity with R specificity, and the catalytic efficiencies are elevated as the substrate chain length increases from C4 to C8. PhaJ4aRe and PhaJ4bRe show over 10fold higher catalytic efficiency than PhaJ4cRe) [Kawashima 2012]; engineered Ralstonia eutropha strains as host strains for PhaJ4aRe to PhaJ4cRe are capable of synthesizing poly((R)-3-hydroxybutyrate-co-(R)-3-hydroxyhexanoate) from soybean oil, but only PhaJ4aRe is one of the major enzymes supplying the (R)-3-hydroxyhexanoate-CoA monomer through beta-oxidation, pathway overview [Kawashima 2012]
KM in Cupriavidus necator: kinetic parameters of recombinant PhaJ4aRe to PhaJ4cRe or hydration toward trans-2-enoyl-CoAs of C4 to C8 and comparison to those of PhaJ4Pa and PhaJAc, overview [Kawashima 2012]
Function in Cupriavidus necator: evolution (phylogenetic tree of MaoC-like domains in PhaJ homologues encoded in Ralstonia eutropha H16 genome and domains in the known PhaJ proteins from Aeromonas caviae and Pseudomonas aeruginosa) [Kawashima 2012]; malfunction (deletion of phaJ4aRe from the chromosome results in significant decrease of (R)-3-hydroxyhexanoate composition in the accumulated copolyester, whereas no change is observed with deletion of phaJ4bRe or phaJ4cRe) [Kawashima 2012]
Variants in Cupriavidus necator: engineered Ralstonia eutropha strains as host strains for PhaJ4aRe to PhaJ4cRe are capable of synthesizing poly((R)-3-hydroxybutyrate-co-(R)-3-hydroxyhexanoate) from soybean oil due to modifications enabling the biosynthesis of P(3HB-co-3HHx) composed of a larger 3HHx fraction without a negative impact on cell growth and PHA production on soybean oil, especially when phaJ4aRe or phaJ4bRe is tandemly introduced with phaJAc from Aeromonas caviae. Introduction of phaJ4aRe or phaJ4bRe into the Ralstonia eutropha strains using a broad-host-range vector enhances the 3HHx composition of the copolyesters, but the introduction of phaJ4cRe does not [Kawashima 2012]
Subunits in Cupriavidus necator: x * 17500, recombinant isozyme His-tagged PhaJ4aRe, SDS-PAGE, x * 17000, recombinant His-tagged PhaJ4bRe, SDS-PAGE, x * 16500, recombinant His-tagged PhaJ4cRe, SDS-PAGE [Kawashima 2012]
Molecular weight in Cupriavidus necator: 16500 Da (x * 17500, recombinant isozyme His-tagged PhaJ4aRe, SDS-PAGE, x * 17000, recombinant His-tagged PhaJ4bRe, SDS-PAGE, x * 16500, recombinant His-tagged PhaJ4cRe, SDS-PAGE) [Kawashima 2012]; 17000 Da (x * 17500, recombinant isozyme His-tagged PhaJ4aRe, SDS-PAGE, x * 17000, recombinant His-tagged PhaJ4bRe, SDS-PAGE, x * 16500, recombinant His-tagged PhaJ4cRe, SDS-PAGE) [Kawashima 2012]; 17500 Da (x * 17500, recombinant isozyme His-tagged PhaJ4aRe, SDS-PAGE, x * 17000, recombinant His-tagged PhaJ4bRe, SDS-PAGE, x * 16500, recombinant His-tagged PhaJ4cRe, SDS-PAGE) [Kawashima 2012]
pH optimum in Cupriavidus necator: 7.5 (assay at) [Kawashima 2012]
Temperature optimum in Cupriavidus necator: 30 °C (assay at) [Kawashima 2012]
Cloning in Cupriavidus necator: overexpression of the three His6-tagged PhaJ4 homologues individually in Escherichia coli strain BL21(DE3) [Kawashima 2012]
Purification in Cupriavidus necator: recombinant His6-tagged PhaJ4 homologues from Escherichia coli strain BL21(DE3) by nickel affinity chromatography [Kawashima 2012]
Names used in Cupriavidus necator: PhaJ4aRe [Kawashima 2012]; PhaJ4bRe [Kawashima 2012]; PhaJ4cRe [Kawashima 2012]; R-specific enoyl coenzyme A hydratase [Kawashima 2012]; R-specific enoyl-CoA hydratase [Kawashima 2012]

Protein in Pseudomonas putida: A0A177YY42, E9P3X9 [Tsuge 2015]
Natural substrates and products in Pseudomonas putida: (2E)-2-enoyl-CoA + H2O <=> (3R)-3-hydroxyacyl-CoA [Tsuge 2015]
Substrates and products in Pseudomonas putida: (2E)-crotonyl-CoA + H2O <=> (3R)-3-hydroxybutanoyl-CoA [Tsuge 2015]; (2E)-oct-2-enoyl-CoA + H2O <=> (R)-3-hydroxyoctanoyl-CoA [Tsuge 2015]; chain-length specificity of PhaJ1 is determined mainly by the bulkiness of the amino acid residue at position 72, but other factors, such as structural fluctuations, also affect specificity [Tsuge 2015]
Function in Pseudomonas putida: contribution of the distal pocket residue to the acyl-chain-length specificity of (R)-specific enoyl-coenzyme A hydratases from Pseudomonas spp., enzyme structure homology modeling, structure comparisons of the enzymes from Pseudomonas putida and Pseudomonas aeruginosa, PhaJ1Pp and PhaJ1Pa, overview [Tsuge 2015]; physiological function ((R)-specific enoyl-coenzyme A (enoyl-CoA) hydratases (PhaJs) are capable of supplying monomers from fatty acid beta-oxidation to polyhydroxyalkanoate (PHA) biosynthesis. PhaJ1Pp from Pseudomonas putida shows a broader substrate specificity) [Tsuge 2015]; physiological function (comparison of the enzymes from Pseudomonas putida with residue 72Val resulting in increased preference for enoyl-coenzyme A substrates with shorter chain lengths and Pseudomonas aeruginosa with residue 72Ile resulting in an increased preference for enoyl-CoAs with longer chain lengths) [Tsuge 2015]
Variants in Pseudomonas putida: construction of three chimeric PhaJ1 enzymes, composed from Pseudomonas aeruginosa and Pseudomonas putida isoforms. All chimera show significant hydratase activity, and their substrate preferences is within the range exhibited by the parental PhaJ1 enzymes [Tsuge 2015]; construction of three chimeric PhaJ1 enzymes, composed from the enzymes from Pseudomonas putida and Pseudomonas aeruginosa, PhaJ1Pp and PhaJ1Pa. All mutants show significant hydratase activity, and their substrate preferences are within the range exhibited by the parental PhaJ1 enzymes [Tsuge 2015]; V72I (site-directed mutagenesis, the mutant has an increased preference for enoyl-coenzyme A (CoA) elements with shorter chain lengths compared to wild-type narrowing the substrate specificity range, PHA accumulation in recombinant Escherichia coli LS5218 harboring parental or Val72/Ile72 mutant genes of phaJ1, overview) [Tsuge 2015]
pH optimum in Pseudomonas putida: 8 (assay at) [Tsuge 2015]
Temperature optimum in Pseudomonas putida: 30 °C (assay at) [Tsuge 2015]
Crystal structure in Pseudomonas putida: homology modeling of strcuture. In the acyl-chain binding pocket, the amino acid at position 72 is the only difference between the two structures of Pseudomonas aeruginosa and Pseudomonas putida isoforms [Tsuge 2015]
Cloning in Pseudomonas putida: gene phaJ1, sequence comparison, recombinant expression of wild-type and mutant enzymes in Escherichia coli strains DH5alpha or JM109, and LS5218, overexpression of the enzyme in Escherichia coli strain BL21(DE3) [Tsuge 2015]
Purification in Pseudomonas putida: recombinant wild-type and mutant enzymes from Escherichia coli strain Bl21(DE3) [Tsuge 2015]
Names used in Pseudomonas putida: (R)-specific enoyl-coenzyme A hydratase [Tsuge 2015]; PhaJ1 [Tsuge 2015]; PhaJ1Pp [Tsuge 2015]

Protein in Cucumis sativus: L. cv. Chinesische Schlangengurken [Engeland K 1991]
Substrates and products in Cucumis sativus: 2-trans-butenoyl-CoA + H2O -> (3R)-hydroxybutanoyl-CoA [Engeland K 1991]; 2-trans-decenoyl-CoA + H2O -> (3R)-3-hydroxydecanoyl-CoA [Engeland K 1991]
KM in Cucumis sativus: 0.0095 mM for 2-trans-decenoyl-CoA (pH 8.0, 25°C) [Engeland K 1991]; 0.11 mM for 2-trans-butenoyl-CoA (pH 8.0, 25°C) [Engeland K 1991]
kcat in Cucumis sativus: kcat/Km for 2-trans-decenoyl-CoA is 24 microM/s, kcat/Km for 2-trans-butenoyl-CoA is 0.44 microM/s [Engeland K 1991]
Specific activity in Cucumis sativus: 259 µmol/min/mg [Engeland K 1991]
Localisation in Cucumis sativus: peroxisome (D-specific 2-trans-enoyl-CoA hydratase is exclusively located in) [Engeland K 1991]
Source tissue in Cucumis sativus: cotyledon (fat-degrading) [Engeland K 1991]; seedling [Engeland K 1991]
Subunits in Cucumis sativus: homodimer (2 * 33000, SDS-PAGE) [Engeland K 1991]
Molecular weight in Cucumis sativus: 33000 Da (2 * 33000, SDS-PAGE) [Engeland K 1991]; 65000 Da (gel filtration) [Engeland K 1991]
pH optimum in Cucumis sativus: 7.5-8 [Engeland K 1991]
pI in Cucumis sativus: 9 (around, estimated by comparing the elution of cationic enzymes on carboxymethyl-cellulose) [Engeland K 1991]
Names used in Cucumis sativus: D-(-)-3-hydroxyacyl-CoA hydro-lyase [Engeland K 1991]; D-3-hydroxyacyl-CoA hydro-lyase [Engeland K 1991]; D-specific 2-trans-enoyl-CoA hydratase [Engeland K 1991]

Protein in Bacillus cereus: A0A150CP14 [Kihara 2017]
Natural substrates and products in Bacillus cereus: (2E)-2-enoyl-CoA + H2O <=> (3R)-3-hydroxyacyl-CoA [Kihara 2017]
Substrates and products in Bacillus cereus: (2E)-crotonyl-CoA + H2O <=> (3R)-3-hydroxybutanoyl-CoA [Kihara 2017]; PhaJYB4 activity is thought to be specific for short chain-length enoyl-CoA [Kihara 2017]
Function in Bacillus cereus: evolution (enzyme PhaJYB4 shows a high homology to short chain-length (C4-C6)-specific PhaJs, e.g. Pseudomonas aeruginosa PhaJ1Pa and Aeromonas caviae PhaJAc, rather than medium chain-length (C8-C12)-specific PhaJs, e.g. Pseudomonas aeruginosa PhaJ4Pa4) [Kihara 2017]; physiological function (Bacillus cereus accumulates polyhydroxyalkanoate (PHA). The MaoC-like protein has an R-specific enoyl-CoA hydratase activity and is referred to as PhaJ when involved in the PHA metabolism. In an in vivo assay using Escherichia coli as a host for PHA accumulation, the recombinant strain expressing PhaJYB4 and PHA synthase leads to increased PHA accumulation, suggesting that PhaJYB4 functioned as a monomer supplier) [Kihara 2017]
Variants in Bacillus cereus: in an in vivo assay using Escherichia coli as a host for polyhydroxyalkanoate (PHA) accumulation, the recombinant strain expressing PhaJYB4 and PHA synthase leads to increased PHA accumulation, suggesting that PhaJYB4 functioned as a monomer supplier. The pha cluster from Bacillus cereus strain YB-4 functions to accumulate PHA in Escherichia coli, but it does not function when the phaJYB4 gene is deleted. The recombinant strain utilizes butyrate, valerate, hexanoate, and dodecanoate for PHA synthesis [Kihara 2017]
pH optimum in Bacillus cereus: 8 (assay at) [Kihara 2017]
Temperature optimum in Bacillus cereus: 30 °C (assay at) [Kihara 2017]
Cloning in Bacillus cereus: gene phaJ_1, DNA and amino acid sequence determination and analysis, sequence comparisons, the gene encoding MaoC-like protein locates in the pha cluster, functional recombinant expression in Escherichia coli strains DH5alpha and LS5218 [Kihara 2017]
Names used in Bacillus cereus: MaoC-like protein [Kihara 2017]; phaJ [Kihara 2017]; PhaJYB4 [Kihara 2017]; R-hydratase [Kihara 2017]; R-specific enoyl-CoA hydratase [Kihara 2017]

References:
[Koski 2003] Koski, M.K.; Haapalainen, A.M.; Hiltunen, J.K.; Glumoff, T. Crystallization and preliminary crystallographic data of 2-enoyl-CoA hydratase 2 domain of Candida tropicalis peroxisomal multifunctional enzyme type 2 (2003), Acta Crystallogr. Sect. D, 59, 1302-1305.
[Koski 2004] Koski, M.K.; Haapalainen, A.M.; Hiltunen, J.K.; Glumoff, T. A two-domain structure of one subunit explains unique features of eukaryotic hydratase 2 (2004), J. Biol. Chem., 279, 24666-24672.
[Goepfert 2006] Goepfert, S.; Hiltunen, J.K.; Poirier, Y. Identification and functional characterization of a monofunctional peroxisomal enoyl-CoA hydratase 2 that participates in the degradation of even cis-unsaturated fatty acids in Arabidopsis thaliana (2006), J. Biol. Chem., 281, 35894-35903.
[Qin 1999] Qin, Y.M.; Marttila, M.S.; Haapalainen, A.M.; Siivari, K.M.; Glumoff, T.; Hiltunen, J.K. Yeast peroxisomal multifunctional enzyme: (3R)-hydroxyacyl-CoA dehydrogenase domains A and B are required for optimal growth on oleic acid (1999), J. Biol. Chem., 274, 28619-28625.
[Engeland K 1991] Engeland K, Kindl H. Evidence for a peroxisomal fatty acid beta-oxidation involving D-3-hydroxyacyl-CoAs. Characterization of two forms of hydro-lyase that convert D-(-)-3-hydroxyacyl-CoA into 2-trans-enoyl-CoA (1991), Eur. J. Biochem., 200, 171-178.
[Haataja 2011] Haataja, T.J.; Koski, M.K.; Hiltunen, J.K.; Glumoff, T. Peroxisomal multifunctional enzyme type 2 from the fruitfly: dehydrogenase and hydratase act as separate entities, as revealed by structure and kinetics (2011), Biochem. J., 435, 771-781.
[Kawashima 2012] Kawashima, Y.; Cheng, W.; Mifune, J.; Orita, I.; Nakamura, S.; Fukui, T. Characterization and functional analyses of R-specific enoyl coenzyme A hydratases in polyhydroxyalkanoate-producing Ralstonia eutropha (2012), Appl. Environ. Microbiol., 78, 493-502.
[Abdel-Mawgoud 2013] Abdel-Mawgoud, A.; Lepine, F.; Deziel, E. A chiral high-performance liquid chromatography-tandem mass spectrometry method for the stereospecific analysis of enoyl-coenzyme A hydratases/isomerases (2013), J. Chromatogr. A, 1306, 37-43.
[Tsuge 2015] Tsuge, T.; Sato, S.; Hiroe, A.; Ishizuka, K.; Kanazawa, H.; Shiro, Y.; Hisano, T. Contribution of the distal pocket residue to the acyl-chain-length specificity of (R)-specific enoyl-coenzyme A hydratases from Pseudomonas spp. (2015), Appl. Environ. Microbiol., 81, 8076-8083 .
[Kihara 2017] Kihara, T.; Hiroe, A.; Ishii-Hyakutake, M.; Mizuno, K.; Tsuge, T. Bacillus cereus-type polyhydroxyalkanoate biosynthetic gene cluster contains R-specific enoyl-CoA hydratase gene (2017), Biosci. Biotechnol. Biochem., 81, 1627-1635 .
[Katano 2016] Katano, M.; Takahashi, K.; Hirano, T.; Kazama, Y.; Abe, T.; Tsukaya, H.; Ferjani, A. Suppressor screen and phenotype analyses revealed an emerging role of the monofunctional peroxisomal enoyl-CoA hydratase 2 in compensated cell enlargement (2016), Front. Plant Sci., 7, 132 .